Fpr2 (MGI:MGI:1278319)
Organism: Mus musculus
Type: Gene Ontology causal activity model

Annotated activities:
- Fpr2 has N-formyl peptide receptor activity [PMID 22859307]
- Fpr2 acts causally upstream of or within phospholipase C-activating G protein-coupled receptor signaling pathway [PMID 22859307]
- Fpr2 has signaling receptor activity [PMID 12218158]